Organism: Escherichia coli K-12 MG1655
EC: 2.7.1.-
General function: Involved in transferase activity, transferring phosphorus-containing groups
Specific function: Catalyzes the phosphorylation of heptose(II) of the outer membrane lipopolysaccharide core

Pathways:
Lipopolysaccharide biosynthesis (PW000831); lipopolysaccharide biosynthesis II (PW001905); lipopolysaccharide biosynthesis III (PW002059); Lipopolysaccharide biosynthesis (ec00540)

Metabolites:
Adenosine triphosphate; ADP; glucosyl-(heptosyl)3-Kdo2-lipid A-bisphosphate; glucosyl-(heptosyl)3-Kdo2-lipid A-phosphate; Glucosyl-heptosyl3-KDO2-lipid A-bisphosphate; Glucosyl-heptosyl3-KDO2-lipid A-phosphate; Heptosyl-phospho-heptosyl-heptosyl-kdo2-lipidA; Hydrogen ion; Phospho-heptosyl-phospho-heptosyl-heptosyl-kdo2-lipidA

Gene Ontology:
Process: carbohydrate metabolic process; lipopolysaccharide core region biosynthetic process; metabolic process; oligosaccharide biosynthetic process; oligosaccharide metabolic process; primary metabolic process

References:
PMID 9278503, PMID 16738553, PMID 1624462, PMID 8041620

Protein: Lipopolysaccharide core heptose(II) kinase rfaY (rfaY, b3625, UniProt P27240)